Caption: Putative biosynthetic pathways of polysaccharide and alkaloid in Dendrobium. In the polysaccharide biosynthesis pathway, monosaccharides (mannose, glucose, galactose, arabinose, xylose, etc.) are produced through hydrolysis or hydrolysis-derivative reactions. These monosaccharides as basic building blocks and repeating units are then used to synthesize polysaccharides. In the alkaloid biosynthesis pathway, the upstream precursors are produced mainly through the Shikimate pathway, and MVA and MEP pathways. Genes in red cells indicate the cloned and functionally studied genes in Dendrobium. The dashed lines indicate multiple steps. Enzyme abbreviations are as follows: PGM, phosphoglucomutase; UGP, UDP-glucose pyrophosphorylase; SPS, sucrose-phosphate synthase; Susy, sucrose synthase; DHS, 3-dexoy-7-phosphoheptulonate synthase; DHQS, 3-dehydroquinate synthase; DHD, 3-dehydroquinate dehydratase; SKDH, shikimate dehydrogenase; SK, shikimate kinase; SHKG, 3-phosphoshikimate 1-carboxyvinyltransferase; CS, chorismate synthase; HMGS, hydroxymethylglutaryl-CoA synthase; HMGR, 3-hydroxy-3-methylglutaryl CoA reductase; MVK, mevalonate kinase; PMK, phosphomevalonate kinase; MVD, diphosphomevalonate decarboxylase; DXS, 1-deoxy-D-xylulose-5-phosphate synthase; DXR, 1-deoxy-D-xylulose-5-phosphate reductoisomerase; CMS, 2-C-methyl-D-erythritol 4-phosphate cytidylyl transferase; CMK, 4-(cytidine 5′-diphospho)-2-C-methyl-D-erythritol kinase; MCS, 2-C-methyl-D-erythritol 2,4-cyclodiphosphate synthase; STR, strictosidine synthase.
Paper: Transcriptomic Landscape of Medicinal Dendrobium Reveals Genes Associated With the Biosynthesis of Bioactive Components. Zhicai Wang, et al. Front Plant Sci. 2020;11:391. PMC7198824, F2
Pathway figure: Putative biosynthetic pathways of polysaccharide and alkaloid in Dendrobium
